Regulator: GPR68
Type: protein
Organism: Homo sapiens
Identifier: Q15743
Protein name: G protein-coupled receptor 68

Targets:
- GPR68 up-regulates the activity of GNA11 by binding. PMID 35302493
- GPR68 up-regulates the activity of GNA12 by binding. PMID 35302493
- GPR68 up-regulates the activity of GNA13 by binding. PMID 33886554, PMID 35302493
- GPR68 up-regulates the activity of GNA14 by binding. PMID 35302493
- GPR68 up-regulates the activity of GNA15 by binding. PMID 35302493
- GPR68 up-regulates the activity of GNAI1 by binding. PMID 33886554, PMID 35302493
- GPR68 up-regulates the activity of GNAI2 by binding. PMID 35302493
- GPR68 up-regulates the activity of GNAO1 by binding. PMID 35302493
- GPR68 up-regulates the activity of GNAQ by binding. PMID 33886554, PMID 35302493
- GPR68 up-regulates the activity of GNAS by binding. PMID 35302493